Nfatc2: innate immunity interactions
Curated in InnateDB. Organism: Mus musculus.

Abca1 interacts with Nfatc2 (physical association; Abca1 dna). chromatin immunoprecipitation assays, macrophage, bone marrow, PMID 19752193
Complex of 3 interactors (physical association; Cr2 dna). chromatin immunoprecipitation assay, B cell, spleen, PMID 17513763
Complex of 3 interactors (physical association; Il2 dna). unspecified method, PMID 9510247; unspecified method, PMID 7565783; unspecified method, PMID 11278367; chromatin immunoprecipitation assay, B cell, spleen, PMID 17513763
Gata1 interacts with Nfatc2 (physical association). anti tag coimmunoprecipitation, epithelial cell, embryonic kidney cell line, PMID 15229217
Ifng interacts with Nfatc2 (physical association; Ifng dna). chromatin immunoprecipitation assay, helper T cell, PMID 15684054
Il10 interacts with Nfatc2 (physical association; Il10 dna). electrophoretic mobility supershift assay, T cell, T-cell lymphoma cell, PMID 18962896; chromatin immunoprecipitation assays, T-helper 2 cell, PMID 18962896
Il12b interacts with Nfatc2 (physical association; Il12b dna). electrophoretic mobility supershift assay, macrophage, ascites, PMID 12876285; unspecified method, PMID 12876285
Il13 interacts with Nfatc2 (physical association; Il13 dna). chromatin immunoprecipitation assay, T-helper 2 cell, spleen, PMID 15229217
Il21 interacts with Nfatc2 (physical association; Il21 dna). chromatin immunoprecipitation assay, helper T cell, PMID 15684054
Il4 interacts with Nfatc2 (physical association; Il4 dna). unspecified method, PMID 8674125; unspecified method, PMID 9310836; chromatin immunoprecipitation assays, T cell, PMID 15516924; electrophoretic mobility shift assay, T cell, PMID 15539155; chromatin immunoprecipitation assay, helper T cell, PMID 15684054
Irf4 interacts with Nfatc2 (physical association). anti bait coimmunoprecipitation, T-helper cell, PMID 11956291; coimmunoprecipitation, T-helper 1 cell, PMID 11956291
Rara interacts with Nfatc2 (physical association). anti bait coimmunoprecipitation, macrophage, bone marrow, PMID 19752193
Sp1 interacts with Nfatc2 (physical association). unspecified method, epithelial cell, embryonic kidney cell line, PMID 11493684
Tbx21 interacts with Nfatc2 (physical association). anti bait coimmunoprecipitation, epithelial cell, embryonic kidney cell line, PMID 15684054